cle-1
Organism: Caenorhabditis elegans

Receptors in cell-cell communication lists:
gpn-1: listed by Armingol 2022; Cell adhesion; ecm-component; Collagen to Glypican (co-receptor) Frizzled homolog; literature supported
ina-1 (Integrin alpha ina-1): listed by Armingol 2022; Cell adhesion; ecm-component; Collagen to Integrin; literature supported
pat-2 (Integrin alpha pat-2): listed by Armingol 2022; Cell adhesion; ecm-component; Collagen to Integrin; literature supported
pat-3 (Integrin beta pat-3): listed by Armingol 2022; Cell adhesion; ecm-component; Collagen to Integrin; literature supported